2,2-bis(bromomethyl)-1,3-propanediol
Mus musculus, Comparative Toxicogenomics Database, MeSH C060080

2,2-bis(bromomethyl)-1,3-propanediol results in decreased expression of mRNA:
- Acsm1, Nqo1 (PMID 17311802)

2,2-bis(bromomethyl)-1,3-propanediol results in increased expression of mRNA:
- Ces1g, Ephx1 (PMID 17311802)

2,2-bis(bromomethyl)-1,3-propanediol results in increased mutagenesis of gene:
- Kras (PMID 14713543)
